3-oxo-24-ethyl-cholest-4,24-dien-26-oyl-CoA (cpd24048) in ModelSEED biochemistry

formula C50H74N7O18P3S, charge -4, mass 1191.0; SMILES CC/C(CC[C@@H](C)[C@H]1CC[C@H]2[C@@H]3CCC4=CC(=O)CC[C@]4(C)[C@H]3CC[C@]12C)=C(/C)C(=O)SCCNC(=O)CCNC(=O)[C@H](O)C(C)(C)COP(=O)([O-])OP(=O)([O-])OC[C@H]1O[C@@H](n2cnc3c(N)ncnc32)[C@H](O)[C@@H]1OP(=O)([O-])[O-]; InChIKey ARNXOEVEQJXSEK-VVAMWYHRSA-J

MetaCyc CPD-13797

Formed in:
- Acceptor + 3-oxo-24-ethyl-cholest-4-en-26-oyl-CoA <=> 3-oxo-24-ethyl-cholest-4,24-dien-26-oyl-CoA + Donor-H2 (rxn23179, EC 1.3.99.-)
Consumed in:
- ATP + H2CO3 + 3-oxo-24-ethyl-cholest-4,24-dien-26-oyl-CoA <=> ADP + Phosphate + H+ + 3-oxo-24-(isopropanoyl)-cholest-4,24-dien-26-oyl-CoA (rxn23178, EC 6.4.1.-)